# SPSB2
Type: protein
Organism: Homo sapiens
Identifier: Q99619
Protein name: SPRY domain-containing SOCS box protein 2

Targets:
1. SPSB2 up-regulates the activity of Elongin E3-Cul-5 (complex) by binding. PMID 20603330
2. SPSB2 destabilizes NANOS2 by binding. PMID 20603330